androgen
Type: small molecule
Organism: Homo sapiens
Identifier: CHEBI:50113

Curated causal relations that act on it:
Androgen deprivation therapy (stimulus) down-regulates the activity of androgen (small molecule).
  Evidence (PMID 30312731; Homo sapiens, pancreatic cancer cell): The androgen receptor (AR), a nuclear receptor that is activated by binding to androgens [1], promotes the development of prostate cancer [2]. Although traditional AR-targeted therapies are initially effective, most tumors progress to hormone-refractory prostate cancer or castration-resistant prostate cancer (CRPC) within a few years [3]. CRPC patients are commonly treated with androgen deprivation therapy (ADT); however, ADT accelerates neuroendocrine (NE) differentiation with an increased anti-apoptotic stimulus that enables tumor resistance to the AR-targeted therapies